Pathway figure: TLR4 signaling pathways
Paper: CRISPR-based functional genomics in human dendritic cells. Marco Jost, et al. eLife. 2021;10:e65856. PMC8104964, SF1_4
Possible Homo sapiens genes, matched automatically to the figure's text: CD14, LBP, TLR4, TBK1, TIRAP, MYD88, TRAF6, TRAF3, TNF, TICAM2, TICAM1, IRF3, IRF7, IFNB1, CXCL10

Caption: LPS binding to TLR4 at the cell surface initially activates the MYD88-dependent signaling pathway, which results in activation of NF-κB and production of pro-inflammatory cytokines such as TNF-α. Endocytosis of the LPS-TLR4 complex leads to activation of the TRIF-dependent signaling pathway, which both further activates NF-κB and initiates an interferon response. Labels of genes mentioned in the main text are bolded. For genes with mismatched protein and gene names, protein names are indicated with gene names in parentheses.
